MNXR192010: (R)-limonene,NADPH: oxygen oxidoreductase (6-hydroxylating)

Reaction: (1R,5S)-carveol (MNXM1371223) + NADP(+) (MNXM5) + H2O (WATER) = (4R)-limonene (MNXM1372147) + H(+) (MNXM1) + O2 (MNXM735438) + NADPH (MNXM738702)
Mass and charge balanced.
EC numbers: 1.14.13.80 (Transferred entry: 1.14.14.53); 1.14.14.53 ((R)-limonene 6-monooxygenase)

The same reaction in each source database:
- ModelSEED rxn04135 ((R)-limonene,NADPH: oxygen oxidoreductase (6-hydroxylating); (+)-limonene 6-monooxygenase; (+)-limonene-6-hydroxylase; (R)-limonene 6-monooxygenase; (R)-limonene,NADPH:oxygen oxidoreductase (6-hydroxylating); R06119): NADPH + O2 + H+ + (+)-Limonene = H2O + NADP + (+)-trans-Carveol
